carnosine (Homo sapiens): relations recorded in Recon X
The pairs below are inferred automatically from reactions and complexes. Any citations are for those, not for the pair itself.

carnosine is produced from Acetylcarnosine [PMID 1127438, 9916263, 11390029]; L-histidine [PMID 448355, 487087]; beta-alanine [PMID 448355, 487087]; coenzyme A(4-) [PMID 1127438, 9916263, 11390029].
carnosine is used to produce Acetylcarnosine [PMID 1127438, 9916263, 11390029]; L-histidine [PMID 4026801]; beta-alanine [PMID 4026801]; coenzyme A(4-) [PMID 1127438, 9916263, 11390029].
carnosine reacts with acetyl-CoA(4-) [PMID 1127438, 9916263, 11390029].